Cfap70 mouse PMID:37352829
GO-CAM causal activity model. Organism: Mus musculus.
Gene products: Cfap70

Activities:
1. activity of Cfap70 [PMID 37352829]
   occurs in: spermatid [PMID 37352829]
   is causally upstream of or within intracellular protein localization [PMID 37352829]
2. activity of Cfap70 [PMID 37352829]
   occurs in: sperm [PMID 37352829]
   is causally upstream of or within maintenance of cell number [PMID 37352829]
3. activity of Cfap70 [PMID 37352829]
   occurs in: sperm [PMID 37352829]
   is causally upstream of or within cell morphogenesis [PMID 37352829]
4. activity of Cfap70 [PMID 37352829]
   occurs in: spermatid [PMID 37352829]
   is causally upstream of or within cilium organization [PMID 37352829]
5. activity of Cfap70 [PMID 37352829]
   is causally upstream of or within single fertilization [PMID 37352829]
6. activity of Cfap70 [PMID 37352829]
   is causally upstream of or within sperm motility [PMID 37352829]
7. activity of Cfap70 [PMID 37352829]
   is causally upstream of or within sperm flagellum assembly [PMID 37352829]
8. activity of Cfap70 [PMID 37352829]
   is causally upstream of or within gene expression [PMID 37352829]
9. activity of Cfap70 [PMID 37352829]
   is causally upstream of or within protein-containing complex assembly [PMID 37352829]